Thermodynamics of the reactions of 2-aminoadipate transaminase (EC 2.6.1.39), NIST TECRDB

L-2-aminoadipate(aq) + 2-oxoglutarate(aq) = 2-oxoadipate(aq) + L-glutamate(aq)
  Nakatani Y.; Fujioka M.; Higashino K.; Biochim. Biophys. Acta; 198 219 (1970). Method: spectrophotometry. Buffer: phosphate (0.17 mol dm-3).
  - K' 1.32, T 310.15 K, pH 7.5, rating B